Pathway: LPS lipid A biosynthesis
Organism: Herminiimonas arsenicoxydans

Class: Bacterial outer membrane biogenesis

Member: Bifunctional protein GlmU, gene glmU (HEAR3196), UniProt A4G9W6, EC 2.7.7.23, 2.3.1.157
  alpha-D-glucosamine 1-phosphate + acetyl-CoA = N-acetyl-alpha-D-glucosamine 1-phosphate + CoA + H(+) [RHEA:13725]
  N-acetyl-alpha-D-glucosamine 1-phosphate + UTP + H(+) = UDP-N-acetyl-alpha-D-glucosamine + diphosphate [RHEA:13509]
  Cofactors: Mg(2+)
  Location: Cytoplasm
  Function: Catalyzes the last two sequential reactions in the de novo biosynthetic pathway for UDP-N-acetylglucosamine (UDP-GlcNAc). The C-terminal domain catalyzes the transfer of acetyl group from acetyl coenzyme A to glucosamine-1-phosphate (GlcN-1-P) to produce N-acetylglucosamine-1-phosphate (GlcNAc-1-P), which is converted into UDP-GlcNAc by the transfer of uridine 5-monophosphate (from uridine 5-triphosphate), a reaction catalyzed by the N-terminal domain.
  Evidence for the pathway: by sequence model
Member: UDP-3-O-acylglucosamine N-acyltransferase, gene lpxD (HEAR1345), UniProt A4G4T1, EC 2.3.1.191
  a UDP-3-O-[(3R)-3-hydroxyacyl]-alpha-D-glucosamine + a (3R)-hydroxyacyl-[ACP] = a UDP-2-N,3-O-bis[(3R)-3-hydroxyacyl]-alpha-D-glucosamine + holo-[ACP] + H(+) [RHEA:53836]
  Function: Catalyzes the N-acylation of UDP-3-O-acylglucosamine using 3-hydroxyacyl-ACP as the acyl donor. Is involved in the biosynthesis of lipid A, a phosphorylated glycolipid that anchors the lipopolysaccharide to the outer membrane of the cell.
  Evidence for the pathway: by sequence model
